Disease: Microphthalmia with linear skin defects syndrome
KEGG disease H01904
Also called: Linear skin defects with multiple congenital anomalies; MIDAS syndrome
Category: Congenital malformation

Microphthalmia with linear skin defects (MLS) syndrome is an X-linked male-lethal disorder, also known as MIDAS syndrome (microphthalmia, dermal aplasia, and sclerocornea), or Linear skin defects with multiple congenital anomalies (LSDMCA). Distinctive linear skin defects are usually limited to the face and neck with areas of aplastic skin. Additional features include facial dysmorphisms, sclerocornea, corneal opacities, agenesis of the corpus callosum, ventriculomegaly, microcephaly, intellectual disability, seizures, and cardiac anomalies. The clinical manifestations vary among affected individuals. Mutations in HCCS, COX7B, and NDUFB11, that encode crucial components of the mitochondrial respiratory chain (MRC), have been identified in MLS-affected females.

Genes:
- (LSDMCA1) HCCS (holocytochrome c synthase)
- (LSDMCA2) COX7B (cytochrome c oxidase subunit 7B)
- (LSDMCA3) NDUFB11 (NADH:ubiquinone oxidoreductase subunit B11)

Pathways:
- Oxidative phosphorylation (hsa00190)
- Thermogenesis (hsa04714)

Classification:
- Human diseases in ICD-11 classification > 20 Developmental anomalies > Multiple developmental anomalies or syndromes > LD21  Syndromes with eye anomalies as a major feature

Cross-references:
- ICD-11: LD21.0
- MeSH: C537466
- OMIM: 309801 300887 300952

References:
- Indrieri A and Franco B. Linear Skin Defects with Multiple Congenital Anomalies (LSDMCA): An Unconventional Mitochondrial Disorder. Genes (Basel) 12:263 (2021) doi:10.3390/genes12020263
- Wimplinger I et al. Mutations of the mitochondrial holocytochrome c-type synthase in X-linked dominant microphthalmia with linear skin defects syndrome. Am J Hum Genet 79:878-89 (2006) PMID:17033964 [HCCS]
- Indrieri A et al. Mutations in COX7B cause microphthalmia with linear skin lesions, an unconventional mitochondrial disease. Am J Hum Genet 91:942-9 (2012) PMID:23122588 [COX7B]
- van Rahden VA et al. Mutations in NDUFB11, encoding a complex I component of the mitochondrial respiratory chain, cause microphthalmia with linear skin defects syndrome. Am J Hum Genet 96:640-50 (2015) PMID:25772934 [NDUFB11]
